A biochemical reaction

## Equation
4-(Cytidine 5'-diphospho)-2-C-methyl-D-erythritol + ATP <=> 2-Phospho-4-(cytidine 5'-diphospho)-2-C-methyl-D-erythritol + ADP

## Compounds
- ATP (C00002, C10H16N5O13P3)
- ADP (C00008, C10H15N5O10P2)
- 4-(Cytidine 5'-diphospho)-2-C-methyl-D-erythritol (C11435, C14H25N3O14P2)
- 2-Phospho-4-(cytidine 5'-diphospho)-2-C-methyl-D-erythritol (C11436, C14H26N3O17P3)

## Substrate-product pairs
- ATP / ADP (RC00002)
- 4-(Cytidine 5'-diphospho)-2-C-methyl-D-erythritol / 2-Phospho-4-(cytidine 5'-diphospho)-2-C-methyl-D-erythritol (RC01439)

## Pathways
- Terpenoid backbone biosynthesis (map00900)
- Metabolic pathways (map01100)
- Biosynthesis of secondary metabolites (map01110)

## Modules
- C5 isoprenoid biosynthesis, non-mevalonate pathway (M00096)

This reaction is ATP:4-(cytidine 5'-diphospho)-2-C-methyl-D-erythritol 2-phosphotransferase.
KEGG reaction R05634

## Enzymes
- 4-(cytidine 5'-diphospho)-2-C-methyl-D-erythritol kinase (EC 2.7.1.148)

## Orthologs
- 4-diphosphocytidyl-2-C-methyl-D-erythritol kinase (ispE, K00919): Arabidopsis CDPMEK; E. coli ispE

## Cross-references
- RHEA: 18440
